MNXR185732: reaction in the MetaNetX namespace

Reaction: diphosphate + an L-seryl-[tRNAsec] + AMP = ATP + L-serine + a tRNAAla
Not balanced or not checked.
Compounds:
- diphosphate (MNXM11; chebi:33019), HO7P2, charge -3, SMILES [H]OP(=O)([O-])OP(=O)([O-])[O-]
- an L-seryl-[tRNAsec] (MNXM163837; metacycM:L-seryl-SEC-tRNAs), C31H40N12O23P3*, charge -2, SMILES [*]OP(=O)([O-])OC[C@H]1O[C@@H](N2C=CC(N)=NC2=O)[C@H](O)[C@@H]1OP(=O)([O-])OC[C@H]1O[C@@H](N2C=CC(N)=NC2=O)[C@H](O)[C@@H]1OP(=O)([O-])OC[C@H]1O[C@@H](N2C=NC3=C(N)N=CN=C32)[C@H](OC(=O)[C@@H]([NH3+])CO)[C@@H]1O
- AMP (MNXM728294; chebi:456215), C10H12N5O7P, charge -2, SMILES NC1=NC=NC2=C1N=CN2[C@@H]1O[C@H](COP(=O)([O-])[O-])[C@@H](O)[C@H]1O
- ATP (MNXM3; chebi:30616), C10H12N5O13P3, charge -4, SMILES NC1=NC=NC2=C1N=CN2[C@@H]1O[C@H](COP(=O)([O-])OP(=O)([O-])OP(=O)([O-])[O-])[C@@H](O)[C@H]1O
- L-serine (MNXM737787; chebi:33384), C3H7NO3, charge 0, SMILES [NH3+][C@@H](CO)C(=O)[O-]
- a tRNAAla (MNXM89576; metacycM:ALA-tRNAs), C28H34N11O21P3*, charge -3, SMILES [*]OP(=O)([O-])OC[C@H]1O[C@@H](N2C=CC(N)=NC2=O)[C@H](O)[C@@H]1OP(=O)([O-])OC[C@H]1O[C@@H](N2C=CC(N)=NC2=O)[C@H](O)[C@@H]1OP(=O)([O-])OC[C@H]1O[C@@H](N2C=NC3=C(N)N=CN=C32)[C@H](O)[C@@H]1O

The same reaction in each source database:
- ModelSEED rxn44449: ATP + L-Serine + ALA-tRNAs = PPi + AMP + H+ + L-seryl-SEC-tRNAs
